Pathway: tRNA-queuosine biosynthesis
Organism: Burkholderia cenocepacia (strain ATCC BAA-245 / DSM 16553 / LMG 16656 / NCTC 13227 / J2315 / CF5610) (Burkholderia cepacia (strain J2315))

Class: tRNA modification

Member: S-adenosylmethionine:tRNA ribosyltransferase-isomerase, gene queA (BceJ2315_32420), UniProt B4EE24, EC 2.4.99.17
  7-aminomethyl-7-carbaguanosine(34) in tRNA + S-adenosyl-L-methionine = epoxyqueuosine(34) in tRNA + adenine + L-methionine + 2 H(+) [RHEA:32155]
  Location: Cytoplasm
  Function: Transfers and isomerizes the ribose moiety from AdoMet to the 7-aminomethyl group of 7-deazaguanine (preQ1-tRNA) to give epoxyqueuosine (oQ-tRNA).
  Evidence for the pathway: by sequence model
Member: NADPH-dependent 7-cyano-7-deazaguanine reductase, gene queF (BceJ2315_08580), UniProt B4EBB9, EC 1.7.1.13
  7-aminomethyl-7-carbaguanine + 2 NADP(+) = 7-cyano-7-carbaguanine + 2 NADPH + 3 H(+) [RHEA:13409]
  Location: Cytoplasm
  Evidence for the pathway: by sequence model
